Disease: Transient neonatal zinc deficiency
KEGG disease H01925
Category: Inherited metabolic disorder

Transient neonatal zinc deficiency (TNZD) is a disorder caused by loss-of-function mutations of the zinc transporter SLC30A2/ZnT2 gene, which results in low zinc breast milk in the mother, consequently causing zinc deficiency in the breast-fed infant. The main initial symptoms of zinc deficiency are dermatitis, diarrhea, alopecia, and loss of appetite. Currently, at least two zinc transporters from separate protein families are now known to be involved in the genetics of zinc deficiency. One is SLC39A4/ZIP4, which mutations can cause acrodermatitis enteropathica, zinc deficiency type (AEZ) with autosomal recessive inheritance. The other one is SLC30A2/ZnT2, the transporter responsible for supplying human milk with zinc. Mutations in this transporter cause TNZD with symptoms similar to AEZ but with autosomal dominant inheritance. The two diseases can be distinguished in affected infants. AEZ is fatal if zinc is not supplied to the infant after weaning, whereas TNZD is a genetic defect of the mother limiting the supply of zinc in the milk, and therefore the infant usually will obtain enough zinc once weaned. Furthermore, the mothers' blood zinc levels are normal, and zinc supplementation to the mother's diet fails to improve the zinc levels in the breast milk.

[Genes]
  SLC30A2 (solute carrier family 30 member 2)

[Classification]
  Human diseases in ICD-11 classification > 05 Endocrine, nutritional or metabolic diseases > Nutritional disorders > Undernutrition > 5B5K  Mineral deficiencies

[Cross-references]
  ICD-11: 5B5K.2
  MeSH: C564286
  OMIM: 608118

[References]
  Aggett PJ et al. Symptomatic zinc deficiency in a breast-fed preterm infant. Arch Dis Child 55:547-50 (1980) PMID:7192074
  Golan Y et al. The role of the zinc transporter SLC30A2/ZnT2 in transient neonatal zinc deficiency. Metallomics 9:1352-1366 (2017) doi:10.1039/c7mt00162b
  Kasana S et al. Genetic causes and gene-nutrient interactions in mammalian zinc deficiencies: acrodermatitis enteropathica and transient neonatal zinc deficiency as examples. J Trace Elem Med Biol 29:47-62 (2015) doi:10.1016/j.jtemb.2014.10.003
  Lasry I et al. A dominant negative heterozygous G87R mutation in the zinc transporter, ZnT-2 (SLC30A2), results in transient neonatal zinc deficiency. J Biol Chem 287:29348-61 (2012) doi:10.1074/jbc.M112.368159
  Chowanadisai W et al. Identification of a mutation in SLC30A2 (ZnT-2) in women with low milk zinc concentration that results in transient neonatal zinc deficiency. J Biol Chem 281:39699-707 (2006) doi:10.1074/jbc.M605821200
